EC 1.13.11.52: indoleamine 2,3-dioxygenase (BRENDA) (part 12 of 19)
Reaction: D-tryptophan + O2 = N-formyl-D-kynurenine
Cloning in Homo sapiens: expression in Escherichia coli E538, expressed with His-Tag [Littlejohn 2000]; expression in Escherichia coli EC538 as a fusion protein to a hexahistidyl tag [Littlejohn 2000]; construction of recombinant replication-defective adenoviruses harboring the human indoleamine 2,3-dioxygenase gene and expression in dendritic cells [Terness 2002]; expression in Escherichia coli [Ferry 2005, Oda 2006, Huang 2011, Kwon 2019, Roehrig 2019]; expression in Escherichia coli E538, formation of inclusion bodies at 37°C with reduced formation, at 30°C, expressed with His-Tag [Austin 2004]; expression of His-tagged enzyme in Escherichia coli, optimised expression [Austin 2004]; expression in Escherichia coli strain YA21 [Southan 1996]; expression in Saccharomyces cerevisiae tryptophan auxotroph can restore growth in presence of low tryptophan concentrations [Vottero 2006]; large scale expression in Escherichia coli [Austin 2009]; expression in Escherichia coli as a full-length, C-terminal hexahistidine fusion protein [Basran 2008]; COS-7 cells expressing active human IDO [Thomas 2007]; C-terminal hexahistidine tag, expressed in Escherichia coli [Rafice 2009]; expressed in Escherichia coli [Rafice 2009, Yanagisawa 2010, Davydov 2010]; expressed in HeLa cells [Schmidt 2009]; hexa-histidine tag, expressed in Escherichia coli [Fukumura 2009]; N-terminal His tag, expressed in Escherichia coli [Yue 2009]; expressed in Mus musculus [Mailankot 2009]; expressed in COS-7 and HEK293 cell, C-terminal hemagglutinin-tagged [Arefayene 2009]; expressed in Escherichia coli BL21 Star cells [Pearson 2010]; expressed in Escherichia coli BL21 AI cells [Roehrig 2010]; expression of His6-tagged IDO1 in Escherichia coli strain BL21 Star [Meininger 2011]; expression of His6-tagged IDO2 in Escherichia coli strain BL21 Star [Meininger 2011]; quantitative real-time RT PCR enzyme expression analysis [Wu 2013]; recombinant expression in Escherichia coli [Kuo 2012]; gene IDO1, recombinant expression His-tagged enzyme in Escherichia coli strain BL21(DE3) [Pantouris 2014]; gene IDO2, recombinant expression of His-tagged enzyme in Escherichia coli strain BL21(DE3) [Pantouris 2014]; gene IDO1, recombinant expression of His-tagged enzyme in Escherichia coli strain BL21 Star (DE3), real-time PCR enzyme expression analysis [Kolawole 2015]; gene IDO1, DNA and amino acid sequence determination and analysis, sequence and genetic structure comparisons, and phylogenetic analysis, recombinant expression of His6-tagged enzyme in Escherichia coli strain KRX. No complementation of the enzyme-deficient Saccharomyces cerevisiae [Yuasa 2015]
Cloning in Homo sapiens: gene IDO1, recombinant expression of His-tagged enzyme in Escherichia coli strain BL21(DE3) [Wu 2015]; recombinant overexpression of enzyme IDO in HEK-293 cells [Li 2017]; gene IDO1, semi-quantitative RT-PCR and quantitative real-time RT-PCR enzyme expression analysis in lipopolysaccgaride-stimulated THP-1 cells, recombinant expression of N-terminally His-tagged enzyme in Escherichia coli [Yamamoto 2014]; expression in Escherichia coli BL21(DE3) [Peng 2020]
Purification in Homo sapiens: phosphocellulose and Ni-NTA-agarose affinity chromatography [Littlejohn 2000]; recombinant enzyme, fusion protein to a hexahistidyl tag [Littlejohn 2000]; 0-5°C, homogenization, Protein G-Sepharose [Takikawa 2001]; homogenization, filtered through cotton gauze, centrifugation, collection, stored at -20°C [Kudo 2000]; recombinant enzyme [Ferry 2005]; Ni-NTA-agarose and gel filtration (Superdex 75) [Austin 2004]; the use of ALA, the biosynthetic precursor of protoporphyrin IX, coupled with metal-affinity chromatography and size exclusion chromatography produces 6His-IDP with a protein to heme ratio of 1:2.2 [Austin 2004]; cryosections deparaffinized, rehydrated, cooked in 0.01 M citrate buffer (pH 6.0), incubated with IDO antibody at room temperature for 30 min [Sedlmayr 2002]; recombinant [Oda 2006]; HisTrap column chromatography and Superdex 200 gel filtration [Pearson 2010]; IMAC nickel affinity column chromatography [Roehrig 2010]; recombinant His6-tagged IDO1 from Escherichia coli strain BL21 Star by nickel affinity chromatography and gel filtration [Meininger 2011]; recombinant His6-tagged IDO2 from Escherichia coli strain BL21 Star by nickel affinity chromatography and gel filtration [Meininger 2011]; recombinant enzyme from Escherichia coli involving affinity chromatography [Kuo 2012]; recombinant His-tagged IDO1 from Escherichia coli strain BL21(DE3) by nickel affinity chromatography and gel filtration [Pantouris 2014]; recombinant His-tagged IDO2 from Escherichia coli strain BL21(DE3) by nickel affinity chromatography and gel filtration [Pantouris 2014]; recombinant His-tagged enzyme from Escherichia coli strain BL21 Star (DE3) by two steps of nickel affinity chromatography and dialysis [Kolawole 2015]; recombinant His-tagged enzyme from Escherichia coli strain BL21(DE3) by nickel affinity chromatography and gel filtration [Wu 2015]
Application in Homo sapiens: medicine (first and rate-limiting enzyme in tryptophan metabolism, plays a role in pathogenesis of many diseases) [Littlejohn 2000, Austin 2004]; medicine (first and probably rate-limiting enzyme in UV filter biosynthesis) [Takikawa 2001]; medicine (yellowing of the aged lens may be preventable by drug-induced suppression of IDO activity) [Takikawa 2003]; medicine (IDO induces suppression of antitumoral immune response, inhibits tumor cell proliferation by tryptophan depletion) [Sedlmayr 2003]; medicine (enzyme catalyzes the first and rate-limiting step in kynurenine pathway) [Littlejohn 2003]; medicine (inhibits T-cell activation and proliferation) [Kai 2004]; medicine (plays a role in the antiparasitic defense in humans) [Daubener 2001]; pharmacology (first reaction in the tryptophan catabolic pathway in mammals) [Southan 1996]; medicine (plays a role in the antiparasitic defense in humans, inhibits the growth of tumor cell lines in vitro, inhibits T lymphocyte proliferation) [Thomas 1999]; medicine (the IDO enzyme is involved in the immune regulation of early atherosclerosis, particularly in young female adults, and could constitute a novel marker of immune activation in early atherosclerosis in females) [Pertovaara 2007]; medicine (in patients with acute myeloid leukemia, activity of indoleamine 2,3-dioxygenase can be monitored by measuring its metabolites in sera, and appears correlated with outcome. Monitoring indoleamine 2,3-dioxygenase activity provides a useful tool for future clinical trials of IDO inhibitors in acute myeloid leukemia) [Corm 2009]; medicine (indole 2,3-dioxygenase is potentially useful as a non-invasive marker for organ transplant rejection) [Quan 2008]; medicine (review of multifaceted activity of indole 2,3-dioxygenase in infections) [Zelante 2009]; medicine (identification of genetic variants, which have altered enzyme activity) [Arefayene 2009]; medicine (indole 2,3-dioxygenase acitvity in bacteremic patients) [Huttunen 2010]; medicine (genetic alteration of fetal IDO gene is not a primary cause of pre-eclampsia) [Nishizawa 2010]; drug development (therapeutic inhibition of IDO1 is receiving much attention due to its proposed role in the pathogenesis of several diseases including cancer, hypotension and neurodegenerative disorders) [Meininger 2011]; drug development (the enzyme is a promising therapeutic target of cancer) [Huang 2011]; drug development (increased levels of hIDO1 expression in tumor cells correlate with a poor prognosis for surviving several cancer types. hIDO1 is a drug target for cancer therapy, design of de novo inhibitors selective for hIDO1.) [Nienhaus 2017]
Application in Homo sapiens: drug development (the enzyme is a target for drug development) [Wu 2015]; pharmacology (IDO-1 is a target for pharmacological inhibition in the treatment of cancer) [Costabile 2017]

References:
[Littlejohn 2000] Littlejohn, T.K.; Takikawa, O.; Skylas, D.; Jamie, J.F.; Walker, M.J.; Truscott, R.J.W. Expression and purification of recombinant human indoleamine 2,3-dioxygenase (2000), Protein Expr. Purif., 19, 22-29.
[Takikawa 2001] Takikawa, O.; Littlejohn, T.K.; Truscott, R.J.W. Indoleamine 2,3-dioxygenase in the human lens, the first enzyme in the synthesis of UV filters (2001), Exp. Eye Res., 72, 271-277.
[Kudo 2000] Kudo, Y.; Boyd, C.A.R. Human placental indoleamine 2,3-dioxygenase: cellular localization and characterization of an enzyme preventing fetal rejection (2000), Biochim. Biophys. Acta, 1500, 119-124.
[Terness 2002] Terness, P.; Bauer, T.M.; Rose, L.; Dufter, C.; Watzlik, A.; Simon, H.; Opelz, G. Inhibition of allogeneic T cell proliferation by indoleamine 2,3-dioxygenase-expressing dendritic cells: mediation of suppression by tryptophan metabolites (2002), J. Exp. Med., 196, 447-457.
[Takikawa 2003] Takikawa, O.; Truscott, R.J.; Fukao, M.; Miwa, S. Age-related nuclear cataract and indoleamine 2,3-dioxygenase-initiated tryptophan metabolism in the human lens (2003), Adv. Exp. Med. Biol., 527, 277-285.
[Sedlmayr 2003] Sedlmayr, P.; Semlitsch, M.; Gebru, G.; Karpf, E.; Reich, O.; Tang, T.; Wintersteiger, R.; Takikawa, O.; Dohr, G. Expression of indoleamine 2,3-dioxygenase in carcinoma of human endometrium and uterine cervix (2003), Adv. Exp. Med. Biol., 527, 91-95.
[Ferry 2005] Ferry, G.; Ubeaud, C.; Lambert, P.H.; Bertin, S.; Coge, F.; Chomarat, P.; Delagrange, P.; Serkiz, B.; Bouchet, J.P.; Truscott, R.J.W.; Boutin, J.A. Molecular evidence that melatonin is enzymatically oxidized in a different manner than tryptophan: investigations with both indoleamine 2,3-dioxygenase and myeloperoxidase (2005), Biochem. J., 388, 205-215.
[Littlejohn 2003] Littlejohn, T.K.; Takikawa, O.; Truscott, R.J.W.; Walker, M.J. Asp274 and His346 are essential for heme binding and catalytic function of human indolamine 2,3-dioxygenase (2003), J. Biol. Chem., 278, 29525-29531.
[Austin 2004] Austin, C.J.; Mizdrak, J.; Matin, A.; Sirijovski, N.; Kosim-Satyaputra, P.; Willows, R.D.; Roberts, T.H.; Truscott, R.J.; Polekhina, G.; Parker, M.W.; Jamie, J.F. Optimised expression and purification of recombinant human indoleamine 2,3-dioxygenase (2004), Protein Expr. Purif., 37, 392-398.
[Kai 2004] Kai, S.; Goto, S.; Tahara, K.; Sasaki, A.; Tone, S.; Kitano, S. Indolamine 2,3-dioxygenase is necessary for cytolytic activity of natural killer cells (2004), Scand. J. Immunol., 59, 177-182.
[Daubener 2001] Daubener, W.; Spors, B.; Hucke, C.; Adam, R.; Stins, M.; Kim, K.S.; Schroten, H. Restriction of Toxoplasma gondii growth in human brain microvascular endothelial cells by activation of indoleamine 2,3-dioxygenase (2001), Infect. Immun., 69, 6527-6531.
[Southan 1996] Southan, M.D.; Truscott, R.J.W.; Jamie, J.F.; Pelosi, L.; Walker, M.J.; Maeda, H.; Iwamoto, Y.; Tone, S. Structural requirements of the competitive binding site of recombinant human indoleamine 2,3-dioxygenase (1996), Med. Chem. Res., 6, 343-352.
[Sedlmayr 2002] Sedlmayr, P.; Blaschitz, A.; Wintersteiger, R.; Semlitsch, M.; Hammer, A.; MacKenzie, C.R.; Walcher, W.; Reich, O.; Takikawa, O.; Dohr, G. Localization of indoleamine 2,3-dioxygenase in human female reproductive organs and the placenta (2002), Mol. Hum. Reprod., 8, 385-391.
[Thomas 1999] Thomas, S.R.; Stocker, R. Redox reactions related to indoleamine 2,3-dioxygenase and tryptophan metabolism along the kynurenine pathway (1999), Redox Rep., 4, 199-220.
[Oda 2006] Oda, S.; Sugimoto, H.; Yoshida, T.; Shiro, Y. Crystallization and preliminary crystallographic studies of human indoleamine 2,3-dioxygenase (2006), Acta Crystallogr. Sect. F, 62, 221-223.
[Vottero 2006] Vottero, E.; Balgi, A.; Woods, K.; Tugendreich, S.; Melese, T.; Andersen, R.J.; Mauk, A.G.; Roberge, M. Inhibitors of human indoleamine 2,3-dioxygenase identified with a target-based screen in yeast (2006), Biotechnol. J., 1, 282-288.
[Austin 2009] Austin, C.J.; Astelbauer, F.; Kosim-Satyaputra, P.; Ball, H.J.; Willows, R.D.; Jamie, J.F.; Hunt, N.H. Mouse and human indoleamine 2,3-dioxygenase display some distinct biochemical and structural properties (2009), Amino Acids, 36, 99-106.
[Basran 2008] Basran, J.; Rafice, S.A.; Chauhan, N.; Efimov, I.; Cheesman, M.R.; Ghamsari, L.; Raven, E.L. A kinetic, spectroscopic, and redox study of human tryptophan 2,3-dioxygenase (2008), Biochemistry, 47, 4752-4760.
[Pertovaara 2007] Pertovaara, M.; Raitala, A.; Juonala, M.; Lehtimaeki, T.; Huhtala, H.; Oja, S.S.; Jokinen, E.; Viikari, J.S.; Raitakari, O.T.; Hurme, M. Indoleamine 2,3-dioxygenase enzyme activity correlates with risk factors for atherosclerosis: the cardiovascular risk in young Finns study (2007), Clin. Exp. Immunol., 148, 106-111.
[Thomas 2007] Thomas, S.R.; Terentis, A.C.; Cai, H.; Takikawa, O.; Levina, A.; Lay, P.A.; Freewan, M.; Stocker, R. Post-translational regulation of human indoleamine 2,3-dioxygenase activity by nitric oxide (2007), J. Biol. Chem., 282, 23778-23787.
[Corm 2009] Corm, S.; Berthon, C.; Imbenotte, M.; Biggio, V.; Lhermitte, M.; Dupont, C.; Briche, I.; Quesnel, B. Indoleamine 2,3-dioxygenase activity of acute myeloid leukemia cells can be measured from patients sera by HPLC and is inducible by IFN-gamma (2009), Leuk. Res., 33, 490-494.
[Rafice 2009] Rafice, S.A.; Chauhan, N.; Efimov, I.; Basran, J.; Raven, E.L. Oxidation of L-tryptophan in biology: a comparison between tryptophan 2,3-dioxygenase and indoleamine 2,3-dioxygenase (2009), Biochem. Soc. Trans., 37, 408-412.
[Schmidt 2009] Schmidt, S.K.; Mueller, A.; Heseler, K.; Woite, C.; Spekker, K.; MacKenzie, C.R.; Daeubener, W. Antimicrobial and immunoregulatory properties of human tryptophan 2,3-dioxygenase (2009), Eur. J. Immunol., 39, 2755-2764.
[Quan 2008] Quan, J.; Tan, P.H.; MacDonald, A.; Friend, P.J. Manipulation of indoleamine 2,3-dioxygenase (IDO) for clinical transplantation: promises and challenges (2008), Expert. Opin. Biol. Ther., 8, 1705-1719.
[Fukumura 2009] Fukumura, E.; Sugimoto, H.; Misumi, Y.; Ogura, T.; Shiro, Y. Cooperative binding of L-trp to human tryptophan 2,3-dioxygenase: resonance Raman spectroscopic analysis (2009), J. Biochem., 145, 505-515.
[Yue 2009] Yue, E.W.; Douty, B.; Wayland, B.; Bower, M.; Liu, X.; Leffet, L.; Wang, Q.; Bowman, K.J.; Hansbury, M.J.; Liu, C.; Wei, M.; Li, Y.; Wynn, R.; Burn, T.C.; Koblish, H.K.; Fridman, J.S.; Metcalf, B.; Scherle, P.A.; Combs, A.P. Discovery of potent competitive inhibitors of indoleamine 2,3-dioxygenase with in vivo pharmacodynamic activity and efficacy in a mouse melanoma model (2009), J. Med. Chem., 52, 7364-7367.
[Mailankot 2009] Mailankot, M.; Staniszewska, M.M.; Butler, H.; Caprara, M.H.; Howell, S.; Wang, B.; Doller, C.; Reneker, L.W.; Nagaraj, R.H. Indoleamine 2,3-dioxygenase overexpression causes kynurenine-modification of proteins, fiber cell apoptosis and cataract formation in the mouse lens (2009), Lab. Invest., 89, 498-512.
[Zelante 2009] Zelante, T.; Fallarino, F.; Bistoni, F.; Puccetti, P.; Romani, L. Indoleamine 2,3-dioxygenase in infection: the paradox of an evasive strategy that benefits the host (2009), Microbes Infect., 11, 133-141.
[Arefayene 2009] Arefayene, M.; Philips, S.; Cao, D.; Mamidipalli, S.; Desta, Z.; Flockhart, D.A.; Wilkes, D.S.; Skaar, T.C. Identification of genetic variants in the human indoleamine 2,3-dioxygenase (IDO1) gene, which have altered enzyme activity (2009), Pharmacogenet. Genomics, 19, 464-476.
[Huttunen 2010] Huttunen, R.; Syrjaenen, J.; Aittoniemi, J.; Oja, S.S.; Raitala, A.; Laine, J.; Pertovaara, M.; Vuento, R.; Huhtala, H.; Hurme, M. High activity of indoleamine 2,3 dioxygenase enzyme predicts disease severity and case fatality in bacteremic patients (2010), Shock, 33, 149-154.
[Nishizawa 2010] Nishizawa, H.; Kato, T.; Ota, S.; Nishiyama, S.; Pryor-Koishi, K.; Suzuki, M.; Tsutsumi, M.; Inagaki, H.; Kurahashi, H.; Udagawa, Y. Genetic variation in the indoleamine 2,3-dioxygenase gene in pre-eclampsia (2010), Am. J. Reprod. Immunol., 64, 68-76.
[Yanagisawa 2010] Yanagisawa, S.; Sugimoto, H.; Shiro, Y.; Ogura, T. A specific interaction of L-tryptophan with CO of CO-bound indoleamine 2,3-dioxygenase identified by resonance Raman spectroscopy (2010), Biochemistry, 49, 10081-10088.
[Pearson 2010] Pearson, J.T.; Siu, S.; Meininger, D.P.; Wienkers, L.C.; Rock, D.A. In vitro modulation of cytochrome P450 reductase supported indoleamine 2,3-dioxygenase activity by allosteric effectors cytochrome b5 and methylene blue (2010), Biochemistry, 49, 2647-2656.
[Davydov 2010] Davydov, R.M.; Chauhan, N.; Thackray, S.J.; Anderson, J.L.; Papadopoulou, N.D.; Mowat, C.G.; Chapman, S.K.; Raven, E.L.; Hoffman, B.M. Probing the ternary complexes of indoleamine and tryptophan 2,3-dioxygenases by cryoreduction EPR and ENDOR spectroscopy (2010), J. Am. Chem. Soc., 132, 5494-5500.
[Roehrig 2010] Roehrig, U.F.; Awad, L.; Grosdidier, A.; Larrieu, P.; Stroobant, V.; Colau, D.; Cerundolo, V.; Simpson, A.J.; Vogel, P.; Van den Eynde, B.J.; Zoete, V.; Michielin, O. Rational design of indoleamine 2,3-dioxygenase inhibitors (2010), J. Med. Chem., 53, 1172-1189.
[Meininger 2011] Meininger, D.; Zalameda, L.; Liu, Y.; Stepan, L.P.; Borges, L.; McCarter, J.D.; Sutherland, C.L. Purification and kinetic characterization of human indoleamine 2,3-dioxygenases 1 and 2 (IDO1 and IDO2) and discovery of selective IDO1 inhibitors (2011), Biochim. Biophys. Acta, 1814, 1947-1954.
[Huang 2011] Huang, Q.; Zheng, M.; Yang, S.; Kuang, C.; Yu, C.; Yang, Q. Structure-activity relationship and enzyme kinetic studies on 4-aryl-1H-1,2,3-triazoles as indoleamine 2,3-dioxygenase (IDO) inhibitors (2011), Eur. J. Med. Chem., 46, 5680-5687.
[Wu 2013] Wu, W.; Nicolazzo, J.A.; Wen, L.; Chung, R.; Stankovic, R.; Bao, S.S.; Lim, C.K.; Brew, B.J.; Cullen, K.M.; Guillemin, G.J. Expression of tryptophan 2,3-dioxygenase and production of kynurenine pathway metabolites in triple transgenic mice and human Alzheimers disease brain (2013), PLoS ONE, 8, e59749.
[Kuo 2012] Kuo, H.H.; Mauk, A.G. Indole peroxygenase activity of indoleamine 2,3-dioxygenase (2012), Proc. Natl. Acad. Sci. USA, 109, 13966-13971.
[Pantouris 2014] Pantouris, G.; Serys, M.; Yuasa, H.J.; Ball, H.J.; Mowat, C.G. Human indoleamine 2,3-dioxygenase-2 has substrate specificity and inhibition characteristics distinct from those of indoleamine 2,3-dioxygenase-1 (2014), Amino Acids, 46, 2155-2163 .
[Kolawole 2015] Kolawole, A.O.; Hixon, B.P.; Dameron, L.S.; Chrisman, I.M.; Smirnov, V.V. Catalytic activity of human indoleamine 2,3-dioxygenase (hIDO1) at low oxygen (2015), Arch. Biochem. Biophys., 570, 47-57 .
[Nienhaus 2017] Nienhaus, K.; Nickel, E.; Nienhaus, G.U. Substrate binding in human indoleamine 2,3-dioxygenase 1 a spectroscopic analysis (2017), Biochim. Biophys. Acta, 1865, 453-463 .
[Yuasa 2015] Yuasa, H.J.; Ball, H.J. Efficient tryptophan-catabolizing activity is consistently conserved through evolution of TDO enzymes, but not IDO enzymes (2015), J. Exp. Zool. B, 324, 128-140 .
[Wu 2015] Wu, J.S.; Lin, S.Y.; Liao, F.Y.; Hsiao, W.C.; Lee, L.C.; Peng, Y.H.; Hsieh, C.L.; Wu, M.H.; Song, J.S.; Yueh, A.; Chen, C.H.; Yeh, S.H.; Liu, C.Y.; Lin, S.Y.; Yeh, T.K.; Hsu, J.T.; Shih, C.; Ueng, S.H.; Hung, M.S.; Wu, S.Y. Identification of substituted naphthotriazolediones as novel tryptophan 2,3-dioxygenase (TDO) inhibitors through structure-based virtual screening (2015), J. Med. Chem., 58, 7807-7819 .
[Li 2017] Li, R.; Li, H.; Sun, Q.; Liu, L.; Zhang, C.; Ren, X. Indoleamine 2,3-dioxygenase regulates T cell activity through Vav1/Rac pathway (2017), Mol. Immunol., 81, 102-107 .
[Yamamoto 2014] Yamamoto, R.; Yamamoto, Y.; Imai, S.; Fukutomi, R.; Ozawa, Y.; Abe, M.; Matuo, Y.; Saito, K. Effects of various phytochemicals on indoleamine 2,3-dioxygenase 1 activity galanal is a novel, competitive inhibitor of the enzyme (2014), PLoS ONE, 9, e88789 .
[Costabile 2017] Costabile, M.; Bassal, N.K.; Gerber, J.P.; Hughes, B.P. Inhibition of indoleamine 2,3-dioxygenase activity by fatty acids and prostaglandins A structure function analysis (2017), Prostaglandins Leukot. Essent. Fatty Acids, 122, 7-15 .
[Kwon 2019] Kwon, M.; Ko, S.K.; Jang, M.; Kim, G.H.; Ryoo, I.J.; Son, S.; Ryu, H.W.; Oh, S.R.; Lee, W.K.; Kim, B.Y.; Jang, J.H.; Ahn, J.S. Inhibitory effects of flavonoids isolated from Sophora flavescens on indoleamine 2,3-dioxygenase 1 activity (2019), J. Enzyme Inhib. Med. Chem., 34, 1481-1488 .
[Roehrig 2019] Roehrig, U.F.; Reynaud, A.; Majjigapu, S.R.; Vogel, P.; Pojer, F.; Zoete, V. Inhibition mechanisms of indoleamine 2,3-dioxygenase 1 (IDO1) (2019), J. Med. Chem., 62, 8784-8795 .
[Peng 2020] Peng, Y.H.; Liao, F.Y.; Tseng, C.T.; Kuppusamy, R.; Li, A.S.; Chen, C.H.; Fan, Y.S.; Wang, S.Y.; Wu, M.H.; Hsueh, C.C.; Chang, J.Y.; Lee, L.C.; Shih, C.; Shia, K.S.; Yeh, T.K.; Hung, M.S.; Kuo, C.C.; Song, J.S.; Wu, S.Y.; Ueng, S.H. Unique sulfur-aromatic interactions contribute to the binding of potent imidazothiazole indoleamine 2,3-dioxygenase inhibitors (2020), J. Med. Chem., 63, 1642-1659 .